Gomez-Cabrero2011_Atherogenesis (BioModels MODEL1002160000)

Publication: doi:doi:10.1098/rsfs.2011.0015, doi:doi:10.1098%2Frsfs.2011.0015

This model is from the article:
Workflow for generating competing hypothesis from models with parameter uncertainty.
David Gomez-Cabrero, Albert Compte and Jesper Tegner Interface Focus 6 June 2011 vol. 1 no. 3 438-449; doi: 10.1098/rsfs.2011.0015
Abstract:
Mathematical models are increasingly used in life sciences. However, contrary to other disciplines, biological models are typically over-parametrized and loosely constrained by scarce experimental data and prior knowledge. Recent efforts on analysis of complex models have focused on isolated aspects without considering an integrated approach-ranging from model building to derivation of predictive experiments and refutation or validation of robust model behaviours. Here, we develop such an integrative workflow, a sequence of actions expanding upon current efforts with the purpose of setting the stage for a methodology facilitating an extraction of core behaviours and competing mechanistic hypothesis residing within underdetermined models. To this end, we make use of optimization search algorithms, statistical (machine-learning) classification techniques and cluster-based analysis of the state variables' dynamics and their corresponding parameter sets. We apply the workflow to a mathematical model of fat accumulation in the arterial wall (atherogenesis), a complex phenomena with limited quantitative understanding, thus leading to a model plagued with inherent uncertainty. We find that the mathematical atherogenesis model can still be understood in terms of a few key behaviours despite the large number of parameters. This result enabled us to derive distinct mechanistic predictions from the model despite the lack of confidence in the model parameters. We conclude that building integrative workflows enable investigators to embrace modelling of complex biological processes despite uncertainty in parameters.

Compartments: compartment (size 1)

Species
- LDL: symbol species_1; initial 0
- oxLDL: symbol species_2; initial 0
- HDL: symbol species_3; initial 0
- MP: symbol species_4; initial 0
- PLAQUE: symbol species_5; initial 0
- TINF: symbol species_6; initial 0
- TAINF: symbol species_7; initial 0
- Bcells: symbol species_8; initial 0
- ACT_END: symbol species_9; initial 1.13222e-07; fixed
- SUMoxidLDL: symbol species_10; initial 1.76022e-07; fixed
- SUMForFoam: symbol species_11; initial 7.69117e-08; fixed
- SUMRecTINF: symbol species_12; initial 2.07678e-07; fixed
- SUMRecTAINF: symbol species_13; initial 0; fixed
- SUMRecBcells: symbol species_14; initial 2.67524e-07; fixed
- HDL_blood: symbol species_15; initial 1; fixed
- LDL_blood: symbol species_16; initial 2.5; fixed
- SUMACT_END: symbol species_17; initial 0; fixed
- SIGMOID_ACTENDstim: symbol species_18; initial 7.69165e-07; fixed
- SIGMOID_ACTENDinh: symbol species_19; initial 0.000423556; fixed

Reactions
1. oxidLDL: LDL => oxLDL
   modifiers: SUMoxidLDL, HDL (lowers the rate)
   rate = compartment_1 * SIGMOID_1_VAR(parameter_57, parameter_20, parameter_21, parameter_22, species_10, parameter_23, parameter_24, parameter_25, species_3, species_1)
2. Bcell_deg: Bcells => (nothing)
   rate = compartment_1 * DEGRADATION(parameter_47, species_8)
3. TINF_deg: TINF => PLAQUE
   rate = compartment_1 * DEGRADATION_TO_ONE(parameter_48, species_6)
4. TAINF_deg: TAINF => (nothing)
   rate = compartment_1 * DEGRADATION(parameter_49, species_7)
5. MP_deg: MP => PLAQUE
   rate = compartment_1 * DEGRADATION(parameter_50, species_4)
6. InLDL: LDL_blood => LDL
   rate = compartment_1 * INFLUX(parameter_53, species_16)
7. InHDL: HDL_blood => HDL
   rate = compartment_1 * INFLUX(parameter_54, species_15)
8. OutLDL: LDL => (nothing)
   rate = compartment_1 * OUTFLUX(parameter_51, species_1)
9. OutHDL: HDL => (nothing)
   rate = compartment_1 * OUTFLUX(parameter_52, species_3)
10. B_clean_oxLDL: Bcells + oxLDL => (nothing)
   rate = compartment_1 * TWO_TO_NOTHING(parameter_62, species_8, species_2)
11. B_clean_PLAQUE: Bcells + PLAQUE => (nothing)
   rate = compartment_1 * TWO_TO_NOTHING(parameter_63, species_8, species_5)
12. RCT: HDL + PLAQUE => MP
   rate = compartment_1 * TWO_TO_ONE(parameter_64, species_3, species_5)
13. MP_Recruitment: (nothing) => MP
   modifiers: SUMACT_END (raises the rate), TAINF
   rate = compartment_1 * SIGMOID_NONVAR(parameter_56, parameter_14, parameter_15, parameter_16, species_17, parameter_17, parameter_18, parameter_19, species_7)
14. ForFoam: MP + oxLDL => PLAQUE
   modifiers: SUMForFoam (raises the rate), TAINF
   rate = compartment_1 * SIGMOID_2_VAR(parameter_58, parameter_26, parameter_27, parameter_28, species_11, parameter_29, parameter_27, parameter_31, species_7, species_4, species_2)
15. Recrut_TINF: (nothing) => TINF
   modifiers: SUMRecTINF (raises the rate), TAINF
   rate = compartment_1 * SIGMOID_NONVAR(parameter_59, parameter_32, parameter_33, parameter_34, species_12, parameter_35, parameter_36, parameter_37, species_7)
16. Recrut_TAINF: (nothing) => TAINF
   modifiers: SUMRecTAINF (raises the rate), TINF
   rate = compartment_1 * SIGMOID_NONVAR(parameter_60, parameter_38, parameter_39, parameter_40, species_13, parameter_41, parameter_42, parameter_43, species_6)
17. Recrut_Bcells: (nothing) => Bcells
   modifier: SUMRecBcells (raises the rate)
   rate = compartment_1 * SIGMOID_NON_VAR_noINH(parameter_61, parameter_44, parameter_45, parameter_46, species_14)

Rules and equations
- species_19 = parameter_17 + (1 - parameter_17) / (1 + exp((-4) * parameter_18 / parameter_19 / (1 - parameter_17) * (species_7 - parameter_19)))
- species_17 = species_4 + parameter_11 * species_2 + parameter_12 * species_6 + parameter_13 * species_5
- species_18 = parameter_14 + (1 - parameter_14) / (1 + exp((-4) * parameter_15 / parameter_16 / (1 - parameter_14) * (species_17 - parameter_16)))
- species_9 = parameter_56 * species_18 * (1 - species_19)
- species_16 = species_15 * 2.5 * (1 + species_5 / 5)
- species_14 = species_4 + parameter_8 * species_7 + parameter_9 * species_9 + parameter_10 * species_5
- species_13 = species_7 + parameter_7 * species_4
- species_12 = species_4 + parameter_4 * species_6 + parameter_5 * species_9 + parameter_6 * species_2
- species_11 = species_4 + parameter_2 * species_6 + parameter_3 * species_9
- species_10 = species_4 + parameter_1 * species_9

Functions
- SIGMOID_NON_VAR_noINH(Kconstant, stim_a, stim_b, stim_c, arg_stim) = Kconstant * (stim_a + (1 - stim_a) / (1 + exp((-4) * stim_b / stim_c / (1 - stim_a) * (arg_stim - stim_c))))
- OUTFLUX(Kout, VAR) = Kout * VAR
- INFLUX(Kin, VAR) = Kin * VAR
- SIGMOID_2_VAR(Kconstant, stim_a, stim_b, stim_c, arg_stim, inh_a, inh_b, inh_c, arg_inh, VAR1, VAR2) = Kconstant * (stim_a + (1 - stim_a) / (1 + exp((-4) * stim_b / stim_c / (1 - stim_a) * (arg_stim - stim_c)))) * (1 - inh_a - (1 - inh_a) / (1 + exp((-4) * inh_b / inh_c / (1 - inh_a) * (arg_inh - inh_c)))) * VAR1 * VAR2
- TWO_TO_ONE(Kconstant, VAR1, VAR2) = Kconstant * VAR1 * VAR2
- DEGRADATION(Kdeg, VAR) = Kdeg * VAR
- TWO_TO_NOTHING(Kconstant, VAR1, VAR2) = Kconstant * VAR1 * VAR2
- DEGRADATION_TO_ONE(Kconstant, VAR) = Kconstant * VAR
- SIGMOID_1_VAR(Kconstant, stim_a, stim_b, stim_c, arg_stim, inh_a, inh_b, inh_c, arg_inh, VAR) = Kconstant * (stim_a + (1 - stim_a) / (1 + exp((-4) * stim_b / stim_c / (1 - stim_a) * (arg_stim - stim_c)))) * (1 - inh_a - (1 - inh_a) / (1 + exp((-4) * inh_b / inh_c / (1 - inh_a) * (arg_inh - inh_c)))) * VAR
- SIGMOID_NONVAR(Kconstant, stim_a, stim_b, stim_c, arg_stim, inh_a, inh_b, inh_c, arg_inh) = Kconstant * (stim_a + (1 - stim_a) / (1 + exp((-4) * stim_b / stim_c / (1 - stim_a) * (arg_stim - stim_c)))) * (1 - inh_a - (1 - inh_a) / (1 + exp((-4) * inh_b / inh_c / (1 - inh_a) * (arg_inh - inh_c))))

Parameters
parameter_1 (alfa1) = 1.55466; parameter_2 (alfa2) = 4.37096; parameter_3 (alfa3) = 0.679298; parameter_4 (alfa4) = 0.969185; parameter_5 (alfa5) = 1.83425; parameter_6 (alfa6) = 1.14028; parameter_7 (alfa7) = 2.8067; parameter_8 (alfa8) = 1.90407; parameter_9 (alfa9) = 2.36282; parameter_10 (alfa10) = 2.67818; parameter_11 (alfa11) = 0.313487; parameter_12 (alfa12) = 4.19449
parameter_13 (alfa13) = 0.719488; parameter_14 (ActEndstim_a) = 0; parameter_15 (ActEndstim_b) = 3.51949; parameter_16 (ActEndstim_c) = 1.98699; parameter_17 (ActEndinh_a) = 0; parameter_18 (ActEndinh_b) = 1.9416; parameter_19 (ActEndinh_c) = 16.8895; parameter_20 (oxLDLstim_a) = 0; parameter_21 (oxLDLstim_b) = 0.229015; parameter_22 (oxLDLstim_c) = 15.8416; parameter_23 (oxLDLinh_a) = 0; parameter_24 (oxLDLinh_b) = 0.393913
parameter_25 (oxLDLinh_c) = 4.47565; parameter_26 (ForFoamstim_a) = 0; parameter_27 (ForFoamstim_b) = 1.00266; parameter_28 (ForFoamstim_c) = 4.39941; parameter_29 (ForFoaminh_a) = 0; parameter_30 (ForFoaminh_b) = 1.84577; parameter_31 (ForFoaminh_c) = 20.0861; parameter_32 (RecTINFstim_a) = 0; parameter_33 (RecTINFstim_b) = 2.27905; parameter_34 (RecTINFstim_c) = 16.8985; parameter_35 (RecTINFinh_a) = 0; parameter_36 (RecTINFinh_b) = 0.24317
parameter_37 (RecTINFinh_c) = 14.4186; parameter_38 (RecTAINFstim_a) = 0; parameter_39 (RecTAINFstim_b) = 0.347323; parameter_40 (RecTAINFstim_c) = 11.7167; parameter_41 (RecTAINFinh_a) = 0; parameter_42 (RecTAINFinh_b) = 0.160629; parameter_43 (RecTAINFinh_c) = 14.549; parameter_44 (RecBcellsstim_a) = 0; parameter_45 (RecBcellsstim_b) = 2.78714; parameter_46 (RecBcellsstim_c) = 2.23629; parameter_47 (Kdeg_Bcells) = 0.555078; parameter_48 (Kdeg_TINF) = 0.0882042
parameter_49 (Kdeg_TAINF) = 0.191241; parameter_50 (Kdeg_MP) = 0.196692; parameter_51 (KoutLDL) = 0.55296; parameter_52 (KoutHDL) = 0.375371; parameter_53 (KinLDL) = 4.06157; parameter_54 (KinHDL) = 1.0614; parameter_55 (MCblood) = 1; parameter_56 (ActEndConstant) = 0.147264; parameter_57 (oxLDLConstant) = 0.28495; parameter_58 (ForFoamConstant) = 0.571007; parameter_59 (RecTINFConstant) = 2.04297; parameter_60 (RecTAINFConstant) = 3.20264
parameter_61 (RecBcellsConstant) = 1.14614; parameter_62 (KBcleanoxLDL) = 0.150145; parameter_63 (KBcleanPLAQUE) = 0.431588; parameter_64 (KRCT) = 0.302073